Beta Oxidation of Very Long Chain Fatty Acids
Source: PathBank, through Pathway Commons. Organism: Homo sapiens.
Genes (10): ABCD1, ABCD2, ACSL1, CPT2, CRAT, CROT, PEX11G, PEX13, PEX14, SLC25A20
Small molecules (10): (R)-carnitine; Coenzyme A; O-acetylcarnitine; acetyl-CoA; dodecanoic acid; hexacosanoic acid; hexacosanoyl-CoA(4-); lauroyl-CoA; tetracosanoic acid; tetracosanoyl-CoA
Pathway Commons derived these pairs by rule from the database's reactions. Any PMIDs belong to those reactions, and may not test the pair.

Binary relations derived from the pathway's reactions:
- ACSL1 catalyses a step that precedes the step catalysed by ABCD1 [PMID 1531127, 15292367, 17039367, 18854420]; ABCD2 [PMID 15292367, 17039367, 18854420].
- CPT2 catalyses a step that precedes the step catalysed by CRAT [PMID 1528846, 1988962, 3759988, 11257506, 11274214, 12526798].
- CRAT catalyses a step that precedes the step catalysed by CPT2 [PMID 1528846, 1988962, 3759988, 11257506, 11274214, 12526798]; PEX13, PEX14.
- CROT catalyses a step that precedes the step catalysed by CPT2 [PMID 1528846, 10486279]; CRAT [PMID 2005, 7654220, 7829107, 11356164, 15060085, 15464416 and 1 more]; PEX11G.
- PEX11G catalyses a step that precedes the step catalysed by CPT2, SLC25A20.
- Each of PEX13, PEX14 catalyses a step that precedes the step catalysed by SLC25A20.
- Coenzyme A is consumed under control of ACSL1, CPT2.
- Each of acetyl-CoA, O-acetylcarnitine is consumed under control of CRAT.
- lauroyl-CoA is consumed under control of CROT.
- (R)-carnitine is consumed under control of CRAT [PMID 3759988, 7654220, 7829107, 11257506, 12526798, 15464416].
- Each of tetracosanoic acid, hexacosanoic acid is consumed under control of ACSL1.
- dodecanoic acid is consumed under control of CPT2.
- Coenzyme A is used to produce (R)-carnitine, hexacosanoyl-CoA(4-), lauroyl-CoA, tetracosanoyl-CoA.
- acetyl-CoA is used to produce Coenzyme A, O-acetylcarnitine.
- lauroyl-CoA is used to produce Coenzyme A, dodecanoic acid.
- (R)-carnitine is used to produce Coenzyme A, O-acetylcarnitine, acetyl-CoA.
- tetracosanoic acid is used to produce tetracosanoyl-CoA.
- dodecanoic acid is used to produce (R)-carnitine, lauroyl-CoA.
- hexacosanoic acid is used to produce hexacosanoyl-CoA(4-).
- O-acetylcarnitine is used to produce Coenzyme A, acetyl-CoA.
- ACSL1 controls production of tetracosanoyl-CoA [PMID 15292367]; hexacosanoyl-CoA(4-).
- CPT2 controls production of lauroyl-CoA; (R)-carnitine [PMID 44, 1528846, 1988962, 3955080, 7551818, 7977144 and 31 more].
- CRAT controls production of Coenzyme A, acetyl-CoA; O-acetylcarnitine [PMID 12526798].
- CROT controls production of Coenzyme A, dodecanoic acid.
- Coenzyme A reacts with dodecanoic acid, hexacosanoic acid, tetracosanoic acid.
- acetyl-CoA reacts with (R)-carnitine.
- (R)-carnitine reacts with O-acetylcarnitine.
- Each of ABCD1, ABCD2 controls transport of the chemical tetracosanoyl-CoA [PMID 17039367, 18854420]; hexacosanoyl-CoA(4-).
- PEX11G controls transport of the chemical dodecanoic acid.
- Each of PEX13, PEX14 controls transport of the chemical O-acetylcarnitine.
- SLC25A20 controls transport of the chemical O-acetylcarnitine, dodecanoic acid.
- Found in complexes with one another: ABCD1, ABCD2.
- Found in complexes with one another: PEX13, PEX14.